Malonyl-CoA biosynthesis in Bacillus cereus (strain ATCC 10987 / NRS 248)

Class: Lipid metabolism

Sub-pathway: malonyl-CoA from acetyl-CoA
Step 1 of 1: Acetyl-coenzyme A carboxylase carboxyl transferase subunit beta, gene accD (BCE_4732), UniProt Q72ZD6, EC 2.1.3.15
  N(6)-carboxybiotinyl-L-lysyl-[protein] + acetyl-CoA = N(6)-biotinyl-L-lysyl-[protein] + malonyl-CoA [RHEA:54728]
  Cofactors: Zn(2+)
  Location: Cytoplasm
  Function: Component of the acetyl coenzyme A carboxylase (ACC) complex. Biotin carboxylase (BC) catalyzes the carboxylation of biotin on its carrier protein (BCCP) and then the CO(2) group is transferred by the transcarboxylase to acetyl-CoA to form malonyl-CoA.
  Evidence for the pathway: by sequence model
